Tirofiban
KEGG drug group DG00159

Class
Blood modifier agent
DG01950  Antithrombotic agent
DG01712  Antiplatelet agent
DG01811  Fibrinogen receptor antagonist

Members
D08607  Tirofiban (INN)
D01029  Tirofiban hydrochloride (USAN)  <US>

Comment
ATC code: B01AC17
